# Eritoran
KEGG drug group DG01426

[Members]
  D04043  Eritoran tetrasodium (USAN)
  D09573  Eritoran sodium (JAN)
